Text mining of the figure suggests these Homo sapiens genes: AR, SGK1, TYR, MTOR, RPTOR

Caption: Proposed signaling pathway for the role of SGK1 in Ang II-mediated cell survival. Ang II acts via the AT1 receptor to 1) increase SGK1 mRNA and SGK1 protein levels via calcium and tyrosine kinase-dependent mechanisms and 2) increase SGK1 and FOXO3A phosphorylation levels via an mTORC1-dependent mechanism. The combined effect of increased SGK1 mRNA levels, increased SGK1 protein levels, and activation of existing pools of SGK1 protein via post translational phosphorylation, is an increase in overall cell survival.
Paper: Angiotensin II mediates cell survival through upregulation and activation of the serum and glucocorticoid inducible kinase 1. Rebekah Baskin, et al. Cell Signal. ;24(2):435-442. PMC3237851, F8
Pathway figure: Proposed signaling pathway for the role of SGK1 in Ang II-mediated cell survival
